iEC1372_W3110: Glycerophospholipid metabolism (part 1 of 2)
Organism: Escherichia coli str. K-12 substr. W3110
248 reactions and 26 genes.
The model file names no subsystems; reactions are grouped by the subsystem or pathway that their identifiers have in BiGG, VMH, KEGG or MetaCyc, so a group may be only a fragment of its pathway.

- Dodecanoyl-ACP (n-C12:0ACP) + H+ + Phosphate => Acyl carrier protein + Dodecanoly-phosphate (n-C12:0) in the cytosol. Acyl-(acyl carrier protein):phosphate acyltransferase (C12:0), encoded by Y7U_RS05710 and Y7U_RS05690. MetaNetX MNXR95395.
- Dodecanoly-phosphate (n-C12:0) + Glycerol 3-phosphate => 1-dodecanoyl-sn-glycerol 3-phosphate + H+ + Phosphate in the cytosol. Acyl-phosphate:glycerol-3-phosphate acyltransferase (C12:0), encoded by Y7U_RS15875. MetaNetX MNXR95869.
- 1-dodecanoyl-sn-glycerol 3-phosphate + Dodecanoyl-ACP (n-C12:0ACP) => Acyl carrier protein + 1,2-didodecanoyl-sn-glycerol 3-phosphate in the cytosol. 1-tetradecanoyl-sn-glycerol 3-phosphate O-acyltransferase (n-C12:0) (EC 2.3.1.51), encoded by Y7U_RS15650. MetaNetX MNXR95558.
- CTP + H+ + 1,2-didodecanoyl-sn-glycerol 3-phosphate => CDP-1,2-didodecanoylglycerol + Diphosphate in the cytosol. CDP-diacylglycerol synthetase (n-C12:0) (EC 2.7.7.41), encoded by cdsA. MetaNetX MNXR97154.
- CDP-1,2-didodecanoylglycerol + H2O => CMP + 2 H+ + 1,2-didodecanoyl-sn-glycerol 3-phosphate in the cytosol. CDP-Diacylglycerol pyrophostatase (n-C12:0) (EC 3.6.1.26), encoded by Y7U_RS17450. MetaNetX MNXR96500.
- H2O + 1,2-didodecanoyl-sn-glycerol 3-phosphate => 1,2-Diacyl-sn-glycerol (didodecanoyl, n-C12:0) + Phosphate in the cytosol. Phosphatidate phosphatase (n-C12:0), encoded by Y7U_RS06700. MetaNetX MNXR102347.
- 1,2-Diacyl-sn-glycerol (didodecanoyl, n-C12:0) + ATP => ADP + H+ + 1,2-didodecanoyl-sn-glycerol 3-phosphate in the cytosol. Diacylglycerol kinase (n-C12:0), encoded by Y7U_RS21015. MetaNetX MNXR97091.
- CDP-1,2-didodecanoylglycerol + Glycerol 3-phosphate => CMP + H+ + Phosphatidylglycerophosphate (didodecanoyl, n-C12:0) in the cytosol. Phosphatidylglycerol synthase (n-C12:0) (EC 2.7.8.5), encoded by Y7U_RS10025. MetaNetX MNXR102589.
- H2O + Phosphatidylglycerophosphate (didodecanoyl, n-C12:0) => Phosphatidylglycerol (didodecanoyl, n-C12:0) + Phosphate in the cytosol. Phosphatidylglycerol phosphate phosphatase (n-C14:0) (EC 3.1.3.27), encoded by Y7U_RS06700 or Y7U_RS02155. MetaNetX MNXR102560.
- 2-Acyl-sn-glycero-3-phosphoethanolamine (n-C12:0) + Phosphatidylglycerol (didodecanoyl, n-C12:0) => Acyl phosphatidylglycerol (n-C12:0) + Sn-Glycero-3-phosphoethanolamine in the cytosol. Lysophospholipase L2 (acyltransferase, 2-acyl-glycerophosphoethanolamine, n-C12:0), encoded by Y7U_RS17930. MetaNetX MNXR101169.
- Sn-Glycero-3-phosphoethanolamine + H2O => Ethanolamine + Glycerol 3-phosphate + H+ in the cytosol. Glycerophosphodiester phosphodiesterase (Glycerophosphoethanolamine) (EC 3.1.4.46, 3.1.4.2), encoded by ugpQ. Rhea 29320, 29322; KEGG R01470; MetaNetX MNXR100411.
- Glycerol 3-phosphate + Tetradecanoyl-phosphate (n-C14:0) => 1-tetradecanoyl-sn-glycerol 3-phosphate + H+ + Phosphate in the cytosol. Acyl-phosphate:glycerol-3-phosphate acyltransferase (C14:0), encoded by Y7U_RS15875. MetaNetX MNXR95870.
- 1-tetradecanoyl-sn-glycerol 3-phosphate + Myristoyl-ACP (n-C14:0ACP) => Acyl carrier protein + 1,2-ditetradecanoyl-sn-glycerol 3-phosphate in the cytosol. 1-tetradecanoyl-sn-glycerol 3-phosphate O-acyltransferase (n-C14:0) (EC 2.3.1.51), encoded by Y7U_RS15650. MetaNetX MNXR95559.
- CTP + H+ + 1,2-ditetradecanoyl-sn-glycerol 3-phosphate => CDP-1,2-ditetradecanoylglycerol + Diphosphate in the cytosol. CDP-diacylglycerol synthetase (n-C14:0) (EC 2.7.7.41), encoded by cdsA. MetaNetX MNXR97155.
- CDP-1,2-ditetradecanoylglycerol + H2O => CMP + 2 H+ + 1,2-ditetradecanoyl-sn-glycerol 3-phosphate in the cytosol. CDP-Diacylglycerol pyrophostatase (n-C14:0) (EC 3.6.1.26), encoded by Y7U_RS17450. MetaNetX MNXR96501.
- H2O + 1,2-ditetradecanoyl-sn-glycerol 3-phosphate => 1,2-Diacyl-sn-glycerol (ditetradecanoyl, n-C14:0) + Phosphate in the cytosol. Phosphatidate phosphatase (n-C14:0), encoded by Y7U_RS06700. MetaNetX MNXR102348.
- 1,2-Diacyl-sn-glycerol (ditetradecanoyl, n-C14:0) + ATP => ADP + H+ + 1,2-ditetradecanoyl-sn-glycerol 3-phosphate in the cytosol. Diacylglycerol kinase (n-C14:0), encoded by Y7U_RS21015. MetaNetX MNXR97092.
- CDP-1,2-ditetradecanoylglycerol + Glycerol 3-phosphate => CMP + H+ + Phosphatidylglycerophosphate (ditetradecanoyl, n-C14:0) in the cytosol. Phosphatidylglycerol synthase (n-C14:0), encoded by Y7U_RS10025. MetaNetX MNXR102590.
- H2O + Phosphatidylglycerophosphate (ditetradecanoyl, n-C14:0) => Phosphatidylglycerol (ditetradecanoyl, n-C14:0) + Phosphate in the cytosol. Phosphatidylglycerol phosphate phosphatase (n-C14:0), encoded by Y7U_RS06700 or Y7U_RS02155. MetaNetX MNXR102561.
- 2-Acyl-sn-glycero-3-phosphoethanolamine (n-C14:0) + Phosphatidylglycerol (ditetradecanoyl, n-C14:0) => Acyl phosphatidylglycerol (n-C14:0) + Sn-Glycero-3-phosphoethanolamine in the cytosol. Lysophospholipase L2 (acyltransferase, 2-acyl-glycerophosphoethanolamine, n-C14:0), encoded by Y7U_RS17930. MetaNetX MNXR101170.
- 2-Acyl-sn-glycero-3-phosphoglycerol (n-C14:0) + Phosphatidylglycerol (ditetradecanoyl, n-C14:0) => Acyl phosphatidylglycerol (n-C14:0) + Glycerophosphoglycerol in the cytosol. Lysophospholipase L2 (acyltransferase, 2-acyl-glycerophosphoglycerol, n-C14:0), encoded by Y7U_RS17930. MetaNetX MNXR101177.
- Glycerophosphoglycerol + H2O => Glycerol 3-phosphate + Glycerol + H+ in the cytosol. Glycerophosphodiester phosphodiesterase (Glycerophosphoglycerol) (EC 3.1.4.46), encoded by ugpQ. MetaNetX MNXR100413.
- Glycerol 3-phosphate + Tetradecanoyl-phosphate (n-C14:1) => 1-tetradec-7-enoyl-sn-glycerol 3-phosphate + H+ + Phosphate in the cytosol. Acyl-phosphate:glycerol-3-phosphate acyltransferase (C14:1), encoded by Y7U_RS15875. MetaNetX MNXR95871.
- 1-tetradec-7-enoyl-sn-glycerol 3-phosphate + Cis-tetradec-7-enoyl-[acyl-carrier protein] (n-C14:1) => Acyl carrier protein + 1,2-ditetradec-7-enoyl-sn-glycerol 3-phosphate in the cytosol. 1-tetradec-7-enoyl-sn-glycerol 3-phosphate O-acyltransferase (n-C14:1) (EC 2.3.1.51), encoded by Y7U_RS15650. MetaNetX MNXR95560.
- CTP + H+ + 1,2-ditetradec-7-enoyl-sn-glycerol 3-phosphate => CDP-1,2-ditetradec-7-enoylglycerol + Diphosphate in the cytosol. CDP-diacylglycerol synthetase (n-C14:1) (EC 2.7.7.41), encoded by cdsA. MetaNetX MNXR97156.
- CDP-1,2-ditetradec-7-enoylglycerol + H2O => CMP + 2 H+ + 1,2-ditetradec-7-enoyl-sn-glycerol 3-phosphate in the cytosol. CDP-Diacylglycerol pyrophostatase (n-C14:1) (EC 3.6.1.26), encoded by Y7U_RS17450. MetaNetX MNXR96502.
- H2O + 1,2-ditetradec-7-enoyl-sn-glycerol 3-phosphate => 1,2-Diacyl-sn-glycerol (ditetradec-7-enoyl, n-C14:1) + Phosphate in the cytosol. Phosphatidate phosphatase (n-C14:1), encoded by Y7U_RS06700. MetaNetX MNXR102349.
- 1,2-Diacyl-sn-glycerol (ditetradec-7-enoyl, n-C14:1) + ATP => ADP + H+ + 1,2-ditetradec-7-enoyl-sn-glycerol 3-phosphate in the cytosol. Diacylglycerol kinase (n-C14:1), encoded by Y7U_RS21015. MetaNetX MNXR97093.
- CDP-1,2-ditetradec-7-enoylglycerol + Glycerol 3-phosphate => CMP + H+ + Phosphatidylglycerophosphate (ditetradec-7-enoyl, n-C14:1) in the cytosol. Phosphatidylglycerol synthase (n-C14:1), encoded by Y7U_RS10025. MetaNetX MNXR102591.
- H2O + Phosphatidylglycerophosphate (ditetradec-7-enoyl, n-C14:1) => Phosphatidylglycerol (ditetradec-7-enoyl, n-C14:1) + Phosphate in the cytosol. Phosphatidylglycerol phosphate phosphatase (n-C14:1), encoded by Y7U_RS06700 or Y7U_RS02155. MetaNetX MNXR102562.
- 2-Acyl-sn-glycero-3-phosphoethanolamine (n-C14:1) + Phosphatidylglycerol (ditetradec-7-enoyl, n-C14:1) => Acyl phosphatidylglycerol (n-C14:1) + Sn-Glycero-3-phosphoethanolamine in the cytosol. Lysophospholipase L2 (acyltransferase, 2-acyl-glycerophosphoethanolamine, n-C14:1), encoded by Y7U_RS17930. MetaNetX MNXR101171.
- 2-Acyl-sn-glycero-3-phosphoglycerol (n-C14:1) + Phosphatidylglycerol (ditetradec-7-enoyl, n-C14:1) => Acyl phosphatidylglycerol (n-C14:1) + Glycerophosphoglycerol in the cytosol. Lysophospholipase L2 (acyltransferase, 2-acyl-glycerophosphoglycerol, n-C14:1), encoded by Y7U_RS17930. MetaNetX MNXR101178.
- CDP-1,2-ditetradec-7-enoylglycerol + L-Serine => CMP + H+ + Phosphatidylserine (ditetradec-7-enoyl, n-C14:1) in the cytosol. Phosphatidylserine syntase (n-C14:1), encoded by pssA. MetaNetX MNXR103268.
- H+ + Phosphatidylserine (ditetradec-7-enoyl, n-C14:1) => CO2 + Phosphatidylethanolamine (ditetradec-7-enoyl, n-C14:1) in the cytosol. Phosphatidylserine decarboxylase (n-C14:1), encoded by psd. MetaNetX MNXR103231.
- Glycerol 3-phosphate + Hexadecanoyl-phosphate (n-C16:0) => 1-hexadecanoyl-sn-glycerol 3-phosphate + H+ + Phosphate in the cytosol. Acyl-phosphate:glycerol-3-phosphate acyltransferase (C16:0), encoded by Y7U_RS15875. MetaNetX MNXR95872.
- 1-hexadecanoyl-sn-glycerol 3-phosphate + Palmitoyl-ACP (n-C16:0ACP) => Acyl carrier protein + 1,2-dihexadecanoyl-sn-glycerol 3-phosphate in the cytosol. 1-hexadecanoyl-sn-glycerol 3-phosphate O-acyltransferase (n-C16:0) (EC 2.3.1.51), encoded by Y7U_RS15650. MetaNetX MNXR95561.
- CTP + H+ + 1,2-dihexadecanoyl-sn-glycerol 3-phosphate => CDP-1,2-dihexadecanoylglycerol + Diphosphate in the cytosol. CDP-diacylglycerol synthetase (n-C16:0) (EC 2.7.7.41), encoded by cdsA. MetaNetX MNXR97157.
- CDP-1,2-dihexadecanoylglycerol + H2O => CMP + 2 H+ + 1,2-dihexadecanoyl-sn-glycerol 3-phosphate in the cytosol. CDP-Diacylglycerol pyrophostatase (n-C16:0) (EC 3.6.1.26), encoded by Y7U_RS17450. MetaNetX MNXR96503.
- H2O + 1,2-dihexadecanoyl-sn-glycerol 3-phosphate => 1,2-Diacyl-sn-glycerol (dihexadecanoyl, n-C16:0) + Phosphate in the cytosol. Phosphatidate phosphatase (n-C16:0) (EC 3.1.3.4), encoded by Y7U_RS06700. MetaNetX MNXR102350.
- 1,2-Diacyl-sn-glycerol (dihexadecanoyl, n-C16:0) + ATP => ADP + H+ + 1,2-dihexadecanoyl-sn-glycerol 3-phosphate in the cytosol. Diacylglycerol kinase (n-C16:0) (EC 2.7.1.107), encoded by Y7U_RS21015. MetaNetX MNXR97094.
- CDP-1,2-dihexadecanoylglycerol + Glycerol 3-phosphate => CMP + H+ + Phosphatidylglycerophosphate (dihexadecanoyl, n-C16:0) in the cytosol. Phosphatidylglycerol synthase (n-C16:0) (EC 2.7.8.5), encoded by Y7U_RS10025. MetaNetX MNXR102592.
- H2O + Phosphatidylglycerophosphate (dihexadecanoyl, n-C16:0) => Phosphatidylglycerol (dihexadecanoyl, n-C16:0) + Phosphate in the cytosol. Phosphatidylglycerol phosphate phosphatase (n-C16:0) (EC 3.1.3.27), encoded by Y7U_RS02155 or Y7U_RS06700. MetaNetX MNXR102563.
- 2-Acyl-sn-glycero-3-phosphoethanolamine (n-C16:0) + Phosphatidylglycerol (dihexadecanoyl, n-C16:0) => Acyl phosphatidylglycerol (n-C16:0) + Sn-Glycero-3-phosphoethanolamine in the cytosol. Lysophospholipase L2 (acyltransferase, 2-acyl-glycerophosphoethanolamine, n-C16:0), encoded by Y7U_RS17930. MetaNetX MNXR101172.
- 2-Acyl-sn-glycero-3-phosphoglycerol (n-C16:0) + Phosphatidylglycerol (dihexadecanoyl, n-C16:0) => Acyl phosphatidylglycerol (n-C16:0) + Glycerophosphoglycerol in the cytosol. Lysophospholipase L2 (acyltransferase, 2-acyl-glycerophosphoglycerol, n-C16:0), encoded by Y7U_RS17930. MetaNetX MNXR101179.
- CDP-1,2-dihexadecanoylglycerol + L-Serine => CMP + H+ + Phosphatidylserine (dihexadecanoyl, n-C16:0) in the cytosol. Phosphatidylserine syntase (n-C16:0) (EC 2.7.8.8), encoded by pssA. MetaNetX MNXR103269.
- H+ + Phosphatidylserine (dihexadecanoyl, n-C16:0) => CO2 + Phosphatidylethanolamine (dihexadecanoyl, n-C16:0) in the cytosol. Phosphatidylserine decarboxylase (n-C16:0) (EC 4.1.1.65), encoded by psd. MetaNetX MNXR103232.
- Glycerol 3-phosphate + Hexadecanoyl-phosphate (n-C16:1) => 1-hexadec-9-enoyl-sn-glycerol 3-phosphate + H+ + Phosphate in the cytosol. Acyl-phosphate:glycerol-3-phosphate acyltransferase (C16:1), encoded by Y7U_RS15875. MetaNetX MNXR95873.
- 1-hexadec-9-enoyl-sn-glycerol 3-phosphate + Cis-hexadec-9-enoyl-[acyl-carrier protein] (n-C16:1) => Acyl carrier protein + 1,2-dihexadec-9-enoyl-sn-glycerol 3-phosphate in the cytosol. 1-hexadec-7-enoyl-sn-glycerol 3-phosphate O-acyltransferase (n-C16:1) (EC 2.3.1.51), encoded by Y7U_RS15650. MetaNetX MNXR95564.
- CTP + H+ + 1,2-dihexadec-9-enoyl-sn-glycerol 3-phosphate => CDP-1,2-dihexadec-9-enoylglycerol + Diphosphate in the cytosol. CDP-diacylglycerol synthetase (n-C16:1) (EC 2.7.7.41), encoded by cdsA. MetaNetX MNXR97159.
- CDP-1,2-dihexadec-9-enoylglycerol + H2O => CMP + 2 H+ + 1,2-dihexadec-9-enoyl-sn-glycerol 3-phosphate in the cytosol. CDP-Diacylglycerol pyrophostatase (n-C16:1) (EC 3.6.1.26), encoded by Y7U_RS17450. MetaNetX MNXR96505.
- H2O + 1,2-dihexadec-9-enoyl-sn-glycerol 3-phosphate => 1,2-Diacyl-sn-glycerol (dihexadec-9-enoyl, n-C16:1) + Phosphate in the cytosol. Phosphatidate phosphatase (n-C16:1), encoded by Y7U_RS06700. MetaNetX MNXR102353.
- 1,2-Diacyl-sn-glycerol (dihexadec-9-enoyl, n-C16:1) + ATP => ADP + H+ + 1,2-dihexadec-9-enoyl-sn-glycerol 3-phosphate in the cytosol. Diacylglycerol kinase (n-C16:1), encoded by Y7U_RS21015. MetaNetX MNXR97097.
- CDP-1,2-dihexadec-9-enoylglycerol + Glycerol 3-phosphate => CMP + H+ + Phosphatidylglycerophosphate (dihexadec-9-enoyl, n-C16:1) in the cytosol. Phosphatidylglycerol synthase (n-C16:1) (EC 2.7.8.5), encoded by Y7U_RS10025. MetaNetX MNXR102594.
- H2O + Phosphatidylglycerophosphate (dihexadec-9-enoyl, n-C16:1) => Phosphatidylglycerol (dihexadec-9-enoyl, n-C16:1) + Phosphate in the cytosol. Phosphatidylglycerol phosphate phosphatase (n-C16:1) (EC 3.1.3.27), encoded by Y7U_RS06700 or Y7U_RS02155. MetaNetX MNXR102565.
- 2 S-Adenosyl-L-methionine + Phosphatidylglycerol (dihexadec-9-enoyl, n-C16:1) => 2 S-Adenosyl-L-homocysteine + Cyclopropane phosphatidylglycerol (dihexadec-9,10-cyclo-anoyl, n-C16:0 cyclo) + 2 H+ in the cytosol. Cyclopropane fatty acid synthase (Phosphatidylglycerol, n-C16:0) (EC 2.1.1.79), encoded by Y7U_RS08710. MetaNetX MNXR96653.
- 2-Acyl-sn-glycero-3-phosphoethanolamine (n-C16:1) + Phosphatidylglycerol (dihexadec-9-enoyl, n-C16:1) => Acyl phosphatidylglycerol (n-C16:1) + Sn-Glycero-3-phosphoethanolamine in the cytosol. Lysophospholipase L2 (acyltransferase, 2-acyl-glycerophosphoethanolamine, n-C16:1), encoded by Y7U_RS17930. MetaNetX MNXR101173.
- 2-Acyl-sn-glycero-3-phosphoglycerol (n-C16:1) + Phosphatidylglycerol (dihexadec-9-enoyl, n-C16:1) => Acyl phosphatidylglycerol (n-C16:1) + Glycerophosphoglycerol in the cytosol. Lysophospholipase L2 (acyltransferase, 2-acyl-glycerophosphoglycerol, n-C16:1), encoded by Y7U_RS17930. MetaNetX MNXR101180.
- CDP-1,2-dihexadec-9-enoylglycerol + L-Serine => CMP + H+ + Phosphatidylserine (dihexadec-9-enoyl, n-C16:1) in the cytosol. Phosphatidylserine syntase (n-C16:1) (EC 2.7.8.8), encoded by pssA. MetaNetX MNXR103270.
- H+ + Phosphatidylserine (dihexadec-9-enoyl, n-C16:1) => CO2 + Phosphatidylethanolamine (dihexadec-9enoyl, n-C16:1) in the cytosol. Phosphatidylserine decarboxylase (n-C16:1) (EC 4.1.1.65), encoded by psd. MetaNetX MNXR103233.
- 2 S-Adenosyl-L-methionine + Phosphatidylethanolamine (dihexadec-9enoyl, n-C16:1) => 2 S-Adenosyl-L-homocysteine + Cyclopropane phosphatidylethanolamine (dihexadec-9,10-cyclo-anoyl, n-C16:0 cyclo) + 2 H+ in the cytosol. Cyclopropane fatty acid synthase (Phosphatidylethanolamine, n-C16:0) (EC 2.1.1.79), encoded by Y7U_RS08710. MetaNetX MNXR96652.
- Glycerol 3-phosphate + Octadecanoyl-phosphate (n-C18:0) => 1-octadecanoyl-sn-glycerol 3-phosphate + H+ + Phosphate in the cytosol. Acyl-phosphate:glycerol-3-phosphate acyltransferase (C18:0), encoded by Y7U_RS15875. MetaNetX MNXR95874.
- 1-octadecanoyl-sn-glycerol 3-phosphate + Octadecanoyl-ACP (n-C18:0ACP) => Acyl carrier protein + 1,2-dioctadecanoyl-sn-glycerol 3-phosphate in the cytosol. 1-octadecanoyl-sn-glycerol 3-phosphate O-acyltransferase (n-C18:0) (EC 2.3.1.51), encoded by Y7U_RS15650. MetaNetX MNXR95565.
- CTP + H+ + 1,2-dioctadecanoyl-sn-glycerol 3-phosphate => CDP-1,2-dioctadecanoylglycerol + Diphosphate in the cytosol. CDP-diacylglycerol synthetase (n-C18:0) (EC 2.7.7.41), encoded by cdsA. MetaNetX MNXR97160.
- CDP-1,2-dioctadecanoylglycerol + H2O => CMP + 2 H+ + 1,2-dioctadecanoyl-sn-glycerol 3-phosphate in the cytosol. CDP-Diacylglycerol pyrophostatase (n-C18:0) (EC 3.6.1.26), encoded by Y7U_RS17450. MetaNetX MNXR96506.
- H2O + 1,2-dioctadecanoyl-sn-glycerol 3-phosphate => 1,2-Diacyl-sn-glycerol (dioctadecanoyl, n-C18:0) + Phosphate in the cytosol. Phosphatidate phosphatase (n-C18:0), encoded by Y7U_RS06700. MetaNetX MNXR102354.
- 1,2-Diacyl-sn-glycerol (dioctadecanoyl, n-C18:0) + ATP => ADP + H+ + 1,2-dioctadecanoyl-sn-glycerol 3-phosphate in the cytosol. Diacylglycerol kinase (n-C18:0), encoded by Y7U_RS21015. MetaNetX MNXR97098.
- CDP-1,2-dioctadecanoylglycerol + Glycerol 3-phosphate => CMP + H+ + Phosphatidylglycerophosphate (dioctadecanoyl, n-C18:0) in the cytosol. Phosphatidylglycerol synthase (n-C18:0) (EC 2.7.8.5), encoded by Y7U_RS10025. MetaNetX MNXR102595.
- H2O + Phosphatidylglycerophosphate (dioctadecanoyl, n-C18:0) => Phosphatidylglycerol (dioctadecanoyl, n-C18:0) + Phosphate in the cytosol. Phosphatidylglycerol phosphate phosphatase (n-C18:0) (EC 3.1.3.27), encoded by Y7U_RS02155 or Y7U_RS06700. MetaNetX MNXR102566.
- 2-Acyl-sn-glycero-3-phosphoethanolamine (n-C18:0) + Phosphatidylglycerol (dioctadecanoyl, n-C18:0) => Acyl phosphatidylglycerol (n-C18:0) + Sn-Glycero-3-phosphoethanolamine in the cytosol. Lysophospholipase L2 (acyltransferase, 2-acyl-glycerophosphoethanolamine, n-C18:0), encoded by Y7U_RS17930. MetaNetX MNXR101174.
- 2-Acyl-sn-glycero-3-phosphoglycerol (n-C18:0) + Phosphatidylglycerol (dioctadecanoyl, n-C18:0) => Acyl phosphatidylglycerol (n-C18:0) + Glycerophosphoglycerol in the cytosol. Lysophospholipase L2 (acyltransferase, 2-acyl-glycerophosphoglycerol, n-C18:0), encoded by Y7U_RS17930. MetaNetX MNXR101181.
- CDP-1,2-dioctadecanoylglycerol + L-Serine => CMP + H+ + Phosphatidylserine (dioctadecanoyl, n-C18:0) in the cytosol. Phosphatidylserine syntase (n-C18:0) (EC 2.7.8.8), encoded by pssA. MetaNetX MNXR103271.
- H+ + Phosphatidylserine (dioctadecanoyl, n-C18:0) => CO2 + Phosphatidylethanolamine (dioctadecanoyl, n-C18:0) in the cytosol. Phosphatidylserine decarboxylase (n-C18:0) (EC 4.1.1.65), encoded by psd. MetaNetX MNXR103234.
- Glycerol 3-phosphate + Octadecanoyl-phosphate (n-C18:1) => 1-octadec-11-enoyl-sn-glycerol 3-phosphate + H+ + Phosphate in the cytosol. Acyl-phosphate:glycerol-3-phosphate acyltransferase (C18:1), encoded by Y7U_RS15875. MetaNetX MNXR95875.
- 1-octadec-11-enoyl-sn-glycerol 3-phosphate + Cis-octadec-11-enoyl-[acyl-carrier protein] (n-C18:1) => Acyl carrier protein + 1,2-dioctadec-11-enoyl-sn-glycerol 3-phosphate in the cytosol. 1-octadec-7-enoyl-sn-glycerol 3-phosphate O-acyltransferase (n-C18:1) (EC 2.3.1.51), encoded by Y7U_RS15650. MetaNetX MNXR95567.
- CTP + H+ + 1,2-dioctadec-11-enoyl-sn-glycerol 3-phosphate => CDP-1,2-dioctadec-11-enoylglycerol + Diphosphate in the cytosol. CDP-diacylglycerol synthetase (n-C18:1) (EC 2.7.7.41), encoded by cdsA. MetaNetX MNXR97161.
- CDP-1,2-dioctadec-11-enoylglycerol + H2O => CMP + 2 H+ + 1,2-dioctadec-11-enoyl-sn-glycerol 3-phosphate in the cytosol. CDP-Diacylglycerol pyrophostatase (n-C18:1) (EC 3.6.1.26), encoded by Y7U_RS17450. MetaNetX MNXR96507.
- H2O + 1,2-dioctadec-11-enoyl-sn-glycerol 3-phosphate => 1,2-Diacyl-sn-glycerol (dioctadec-11-enoyl, n-C18:1) + Phosphate in the cytosol. Phosphatidate phosphatase (n-C18:1), encoded by Y7U_RS06700. MetaNetX MNXR102356.
- 1,2-Diacyl-sn-glycerol (dioctadec-11-enoyl, n-C18:1) + ATP => ADP + H+ + 1,2-dioctadec-11-enoyl-sn-glycerol 3-phosphate in the cytosol. Diacylglycerol kinase (n-C18:1), encoded by Y7U_RS21015. MetaNetX MNXR97100.
- CDP-1,2-dioctadec-11-enoylglycerol + Glycerol 3-phosphate => CMP + H+ + Phosphatidylglycerophosphate (dioctadec-11-enoyl, n-C18:1) in the cytosol. Phosphatidylglycerol synthase (n-C18:1) (EC 2.7.8.5), encoded by Y7U_RS10025. MetaNetX MNXR102596.
- H2O + Phosphatidylglycerophosphate (dioctadec-11-enoyl, n-C18:1) => Phosphatidylglycerol (dioctadec-11-enoyl, n-C18:1) + Phosphate in the cytosol. Phosphatidylglycerol phosphate phosphatase (n-C18:1) (EC 3.1.3.27), encoded by Y7U_RS06700 or Y7U_RS02155. MetaNetX MNXR102567.
- 2 S-Adenosyl-L-methionine + Phosphatidylglycerol (dioctadec-11-enoyl, n-C18:1) => 2 S-Adenosyl-L-homocysteine + Cyclopropane phosphatidylglycerol (dioctadec-11,12-cyclo-anoyl, n-C18:0 cyclo) + 2 H+ in the cytosol. Cyclopropane fatty acid synthase (Phosphatidylglycerol, n-C18:0) (EC 2.1.1.79), encoded by Y7U_RS08710. MetaNetX MNXR96655.
- 2-Acyl-sn-glycero-3-phosphoethanolamine (n-C18:1) + Phosphatidylglycerol (dioctadec-11-enoyl, n-C18:1) => Acyl phosphatidylglycerol (n-C18:1) + Sn-Glycero-3-phosphoethanolamine in the cytosol. Lysophospholipase L2 (acyltransferase, 2-acyl-glycerophosphoethanolamine, n-C18:1), encoded by Y7U_RS17930. MetaNetX MNXR101175.
- 2-Acyl-sn-glycero-3-phosphoglycerol (n-C18:1) + Phosphatidylglycerol (dioctadec-11-enoyl, n-C18:1) => Acyl phosphatidylglycerol (n-C18:1) + Glycerophosphoglycerol in the cytosol. Lysophospholipase L2 (acyltransferase, 2-acyl-glycerophosphoglycerol, n-C18:1), encoded by Y7U_RS17930. MetaNetX MNXR101182.
- CDP-1,2-dioctadec-11-enoylglycerol + L-Serine => CMP + H+ + Phosphatidylserine (dioctadec-11-enoyl, n-C18:1) in the cytosol. Phosphatidylserine syntase (n-C18:1) (EC 2.7.8.8), encoded by pssA. MetaNetX MNXR103272.
- H+ + Phosphatidylserine (dioctadec-11-enoyl, n-C18:1) => CO2 + Phosphatidylethanolamine (dioctadec-11-enoyl, n-C18:1) in the cytosol. Phosphatidylserine decarboxylase (n-C18:1) (EC 4.1.1.65), encoded by psd. MetaNetX MNXR103235.
- 2 S-Adenosyl-L-methionine + Phosphatidylethanolamine (dioctadec-11-enoyl, n-C18:1) => 2 S-Adenosyl-L-homocysteine + Cyclopropane phosphatidylethanolamine (dioctadec-11,12-cyclo-anoyl, n-C18:0 cyclo) + 2 H+ in the cytosol. Cyclopropane fatty acid synthase (Phosphatidylethanolamine, n-C18:0) (EC 2.1.1.79), encoded by Y7U_RS08710. MetaNetX MNXR96654.
- Glycerol 3-phosphate + Palmitoyl-ACP (n-C16:0ACP) => 1-hexadecanoyl-sn-glycerol 3-phosphate + Acyl carrier protein in the cytosol. Glycerol-3-phosphate acyltransferase (C16:0) (EC 2.3.1.15), encoded by Y7U_RS05710 and Y7U_RS21010. MetaNetX MNXR99857.
- Glycerol 3-phosphate + Cis-hexadec-9-enoyl-[acyl-carrier protein] (n-C16:1) => 1-hexadec-9-enoyl-sn-glycerol 3-phosphate + Acyl carrier protein in the cytosol. Glycerol-3-phosphate acyltransferase (C16:1) (EC 2.3.1.15), encoded by Y7U_RS05710 and Y7U_RS21010. MetaNetX MNXR99859.
- Glycerol 3-phosphate + Octadecanoyl-ACP (n-C18:0ACP) => 1-octadecanoyl-sn-glycerol 3-phosphate + Acyl carrier protein in the cytosol. Glycerol-3-phosphate acyltransferase (C18:0) (EC 2.3.1.15), encoded by Y7U_RS05710 and Y7U_RS21010. MetaNetX MNXR99860.
- Glycerol 3-phosphate + Cis-octadec-11-enoyl-[acyl-carrier protein] (n-C18:1) => 1-octadec-11-enoyl-sn-glycerol 3-phosphate + Acyl carrier protein in the cytosol. Glycerol-3-phosphate acyltransferase (C18:1) (EC 2.3.1.15), encoded by Y7U_RS05710 and Y7U_RS21010. MetaNetX MNXR99862.
- Dodecanoyl-ACP (n-C12:0ACP) + Glycerol 3-phosphate => 1-dodecanoyl-sn-glycerol 3-phosphate + Acyl carrier protein in the cytosol. Glycerol-3-phosphate acyltransferase (C12:0) (EC 2.3.1.15), encoded by Y7U_RS05710 and Y7U_RS21010. MetaNetX MNXR99854.
- Glycerol 3-phosphate + Myristoyl-ACP (n-C14:0ACP) => 1-tetradecanoyl-sn-glycerol 3-phosphate + Acyl carrier protein in the cytosol. Glycerol-3-phosphate acyltransferase (C14:0) (EC 2.3.1.15), encoded by Y7U_RS05710 and Y7U_RS21010. MetaNetX MNXR99855.
- Glycerol 3-phosphate + Cis-tetradec-7-enoyl-[acyl-carrier protein] (n-C14:1) => 1-tetradec-7-enoyl-sn-glycerol 3-phosphate + Acyl carrier protein in the cytosol. Glycerol-3-phosphate acyltransferase (C14:1) (EC 2.3.1.15), encoded by Y7U_RS05710 and Y7U_RS21010. MetaNetX MNXR99856.
- CDP-1,2-ditetradecanoylglycerol + L-Serine => CMP + H+ + Phosphatidylserine (ditetradecanoyl, n-C14:0) in the cytosol. Phosphatidylserine syntase (n-C14:0), encoded by pssA. MetaNetX MNXR103267.
- H+ + Phosphatidylserine (ditetradecanoyl, n-C14:0) => CO2 + Phosphatidylethanolamine (ditetradecanoyl, n-C14:0) in the cytosol. Phosphatidylserine decarboxylase (n-C14:0), encoded by psd. MetaNetX MNXR103230.
- 2-Acyl-sn-glycero-3-phosphoglycerol (n-C12:0) + Phosphatidylglycerol (didodecanoyl, n-C12:0) => Acyl phosphatidylglycerol (n-C12:0) + Glycerophosphoglycerol in the cytosol. Lysophospholipase L2 (acyltransferase, 2-acyl-glycerophosphoglycerol, n-C12:0), encoded by Y7U_RS17930. MetaNetX MNXR101176.
- CDP-1,2-didodecanoylglycerol + L-Serine => CMP + H+ + Phosphatidylserine (didodecanoyl, n-C12:0) in the cytosol. Phosphatidylserine syntase (n-C12:0) (EC 2.7.8.8), encoded by pssA. MetaNetX MNXR103266.
- H+ + Phosphatidylserine (didodecanoyl, n-C12:0) => CO2 + Phosphatidylethanolamine (didodecanoyl, n-C12:0) in the cytosol. Phosphatidylserine decarboxylase (n-C12:0) (EC 4.1.1.65), encoded by psd. MetaNetX MNXR103229.
- Dodecanoly-phosphate (n-C12:0) + H2O => Dodecanoate (n-C12:0) + 2 H+ + Phosphate in the cytosol. Acylphosphatase (C12:0), encoded by Y7U_RS05030. MetaNetX MNXR95876.
- 2-Acyl-sn-glycero-3-phosphoethanolamine (n-C12:0) + ATP + Dodecanoate (n-C12:0) => AMP + Phosphatidylethanolamine (didodecanoyl, n-C12:0) + Diphosphate in the cytosol. 2-acyl-glycerophospho-ethanolamine acyltransferase (n-C12:0), encoded by Y7U_RS14740. MetaNetX MNXR94757.
- 2-Acyl-sn-glycero-3-phosphoglycerol (n-C12:0) + ATP + Dodecanoate (n-C12:0) => AMP + Phosphatidylglycerol (didodecanoyl, n-C12:0) + Diphosphate in the cytosol. 2-acyl-glycerophospho-glycerol acyltransferase (n-C12:0), encoded by Y7U_RS14740. MetaNetX MNXR94771.
- H+ + Myristoyl-ACP (n-C14:0ACP) + Phosphate => Acyl carrier protein + Tetradecanoyl-phosphate (n-C14:0) in the cytosol. Acyl-(acyl carrier protein):phosphate acyltransferase (C14:0), encoded by Y7U_RS05710 and Y7U_RS05690. MetaNetX MNXR95396.
- H2O + Tetradecanoyl-phosphate (n-C14:0) => 2 H+ + Phosphate + Tetradecanoate (n-C14:0) in the cytosol. Acylphosphatase (C14:0), encoded by Y7U_RS05030. MetaNetX MNXR95877.
- 2-Acyl-sn-glycero-3-phosphoethanolamine (n-C14:0) + ATP + Tetradecanoate (n-C14:0) => AMP + Phosphatidylethanolamine (ditetradecanoyl, n-C14:0) + Diphosphate in the cytosol. 2-acyl-glycerophospho-ethanolamine acyltransferase (n-C14:0), encoded by Y7U_RS14740. MetaNetX MNXR94758.
- 2-Acyl-sn-glycero-3-phosphoglycerol (n-C14:0) + ATP + Tetradecanoate (n-C14:0) => AMP + Phosphatidylglycerol (ditetradecanoyl, n-C14:0) + Diphosphate in the cytosol. 2-acyl-glycerophospho-glycerol acyltransferase (n-C14:0), encoded by Y7U_RS14740. MetaNetX MNXR94772.
- H+ + Phosphate + Cis-tetradec-7-enoyl-[acyl-carrier protein] (n-C14:1) => Acyl carrier protein + Tetradecanoyl-phosphate (n-C14:1) in the cytosol. Acyl-(acyl carrier protein):phosphate acyltransferase (C14:1), encoded by Y7U_RS05710 and Y7U_RS05690. MetaNetX MNXR95397.
- H2O + Tetradecanoyl-phosphate (n-C14:1) => 2 H+ + Phosphate + Tetradecenoate (n-C14:1) in the cytosol. Acylphosphatase (C14:1), encoded by Y7U_RS05030. MetaNetX MNXR95878.
- 2-Acyl-sn-glycero-3-phosphoethanolamine (n-C14:1) + ATP + Tetradecenoate (n-C14:1) => AMP + Phosphatidylethanolamine (ditetradec-7-enoyl, n-C14:1) + Diphosphate in the cytosol. 2-acyl-glycerophospho-ethanolamine acyltransferase (n-C14:1), encoded by Y7U_RS14740. MetaNetX MNXR94759.
- 2-Acyl-sn-glycero-3-phosphoglycerol (n-C14:1) + ATP + Tetradecenoate (n-C14:1) => AMP + Phosphatidylglycerol (ditetradec-7-enoyl, n-C14:1) + Diphosphate in the cytosol. 2-acyl-glycerophospho-glycerol acyltransferase (n-C14:1), encoded by Y7U_RS14740. MetaNetX MNXR94773.
- H+ + Palmitoyl-ACP (n-C16:0ACP) + Phosphate => Acyl carrier protein + Hexadecanoyl-phosphate (n-C16:0) in the cytosol. Acyl-(acyl carrier protein):phosphate acyltransferase (C16:0), encoded by Y7U_RS05710 and Y7U_RS05690. MetaNetX MNXR95398.
- H2O + Hexadecanoyl-phosphate (n-C16:0) => 2 H+ + Hexadecanoate (n-C16:0) + Phosphate in the cytosol. Acylphosphatase (C16:0), encoded by Y7U_RS05030. MetaNetX MNXR95879.
- 2-Acyl-sn-glycero-3-phosphoethanolamine (n-C16:0) + ATP + Hexadecanoate (n-C16:0) => AMP + Phosphatidylethanolamine (dihexadecanoyl, n-C16:0) + Diphosphate in the cytosol. 2-acyl-glycerophospho-ethanolamine acyltransferase (n-C16:0) (EC 2.3.1.40), encoded by Y7U_RS14740. MetaNetX MNXR94760.
- 2-Acyl-sn-glycero-3-phosphoglycerol (n-C16:0) + ATP + Hexadecanoate (n-C16:0) => AMP + Phosphatidylglycerol (dihexadecanoyl, n-C16:0) + Diphosphate in the cytosol. 2-acyl-glycerophospho-glycerol acyltransferase (n-C16:0), encoded by Y7U_RS14740. MetaNetX MNXR94774.
- Acetol cytosol + H+ + NADH => (R)-Propane-1,2-diol + NAD+ in the cytosol. Aldose reductase (acetol), encoded by gldA. MetaNetX MNXR95790.
- Applipoprotein + Phosphatidylethanolamine (dihexadecanoyl, n-C16:0) => 2-Acyl-sn-glycero-3-phosphoethanolamine (n-C16:0) + Lipoprotein in the periplasm. Apolipoprotein N-acyltransferase (phosphatidylethanolamine, periplasm), encoded by lnt and Y7U_RS08790. MetaNetX MNXR95782.
- Sn-Glycero-3-phospho-1-inositol + H2O => Glycerol 3-phosphate + H+ + Myo-Inositol in the cytosol. Glycerophosphodiester phosphodiesterase (Glycerophosphoinositol) (EC 3.1.4.44), encoded by ugpQ. Rhea 16502, 16501; KEGG R01193; MetaNetX MNXR100414.
- Sn-Glycero-3-phosphocholine + H2O => Choline + Glycerol 3-phosphate + H+ in the cytosol. Glycerophosphodiester phosphodiesterase (Glycerophosphocholine) (EC 3.1.4.46, 3.1.4.2), encoded by ugpQ. Rhea 16061, 16063; KEGG R01030; MetaNetX MNXR100410.
- Glycerophosphoserine + H2O => Glycerol 3-phosphate + H+ + L-Serine in the cytosol. Glycerophosphodiester phosphodiesterase (Glycerophosphoserine) (EC 3.1.4.46), encoded by ugpQ. Rhea 29877, 29875; MetaNetX MNXR100412.
- Sn-Glycero-3-phosphocholine + H2O => Choline + Glycerol 3-phosphate + H+ in the periplasm. Glycerophosphodiester phosphodiesterase (Glycerophosphocholine) (EC 3.1.4.46, 3.1.4.2), encoded by glpQ. Rhea 16061, 16063; KEGG R01030; MetaNetX MNXR100410.
- Glycerophosphoserine + H2O => Glycerol 3-phosphate + H+ + L-Serine in the periplasm. Glycerophosphodiester phosphodiesterase (Glycerophosphoserine) (EC 3.1.4.46), encoded by glpQ. Rhea 29877, 29875; MetaNetX MNXR100412.
- Sn-Glycero-3-phospho-1-inositol + H2O => Glycerol 3-phosphate + H+ + Myo-Inositol in the periplasm. Glycerophosphodiester phosphodiesterase (Glycerophosphoinositol) (EC 3.1.4.44), encoded by glpQ. Rhea 16502, 16501; KEGG R01193; MetaNetX MNXR100414.
- H2O + Phosphatidylglycerophosphate (ditetradecanoyl, n-C14:0) => Phosphatidylglycerol (ditetradecanoyl, n-C14:0) + Phosphate in the periplasm. Phosphatidylglycerol phosphate phosphatase (periplasm, n-C14:0), encoded by Y7U_RS02155 or Y7U_RS06700. MetaNetX MNXR102561.
- 2 Phosphatidylglycerol (ditetradecanoyl, n-C14:0) <=> Cardiolipin (tetratetradecanoyl, n-C14:0) + Glycerol in the periplasm. Cardiolipin synthase (periplasmic, n-C14:0), encoded by cls or Y7U_RS04105. MetaNetX MNXR96782.
- Cardiolipin (tetratetradecanoyl, n-C14:0) + H2O => H+ + 1,2-ditetradecanoyl-sn-glycerol 3-phosphate + Phosphatidylglycerol (ditetradecanoyl, n-C14:0) in the periplasm. Cardiolipin hydrolase (periplasm, n-C14:0), no gene assigned. MetaNetX MNXR96775.
- H2O + 1,2-ditetradecanoyl-sn-glycerol 3-phosphate => 1,2-Diacyl-sn-glycerol (ditetradecanoyl, n-C14:0) + Phosphate in the periplasm. Phosphatidate phosphatase (periplasmic, n-C14:0), encoded by Y7U_RS06700. MetaNetX MNXR102348.